MNXR129977: thioredoxin-disulfide reductase (NADPH)

Reaction: 2,5-Dimethyl-1,4-benzoquinone (MNXM164087) + 2 NADPH (MNXM738702) = 2,5-dichlorohydroquinone (MNXM2915) + 2 NADP(+) (MNXM5)
Not balanced or not checked.
Compounds:
- 2,5-Dimethyl-1,4-benzoquinone (MNXM164087; sabiorkM:25621), C8H8O2, charge 0, SMILES CC1=CC(=O)C(C)=CC1=O
- NADPH (MNXM738702; chebi:57783), C21H26N7O17P3, charge -4, SMILES NC(=O)C1=CN([C@@H]2O[C@H](COP(=O)([O-])OP(=O)([O-])OC[C@H]3O[C@@H](N4C=NC5=C4N=CN=C5N)[C@H](OP(=O)([O-])[O-])[C@@H]3O)[C@@H](O)[C@H]2O)C=CC1
- 2,5-dichlorohydroquinone (MNXM2915; chebi:27545), C6H4Cl2O2, charge 0, SMILES OC1=CC(Cl)=C(O)C=C1Cl
- NADP(+) (MNXM5; chebi:58349), C21H25N7O17P3, charge -3, SMILES NC(=O)C1=CC=C[N+]([C@@H]2O[C@H](COP(=O)([O-])OP(=O)([O-])OC[C@H]3O[C@@H](N4C=NC5=C4N=CN=C5N)[C@H](OP(=O)([O-])[O-])[C@@H]3O)[C@@H](O)[C@H]2O)=C1
EC numbers: 1.8.1.9 (thioredoxin-disulfide reductase (NADPH))

The same reaction in each source database:
- SABIO-RK 10719: 2 H+ + 2 NADPH + 2,5-Dimethyl-1,4-benzoquinone = 2 NADP+ + 2,5-Dichlorohydroquinone
